Organism: Desulfitobacterium hafniense (strain Y51)

Member: Elongation factor P, gene efp (DSY2377), UniProt Q24UX6
  Location: Cytoplasm
  Function: Involved in peptide bond synthesis. Stimulates efficient translation and peptide-bond synthesis on native or reconstituted 70S ribosomes in vitro. Probably functions indirectly by altering the affinity of the ribosome for aminoacyl-tRNA, thus increasing their reactivity as acceptors for peptidyl transferase.
  Evidence for the pathway: by sequence model

Pathway: polypeptide chain elongation (protein biosynthesis) in Desulfitobacterium hafniense (strain Y51).
